MNXR203996: reaction in the MetaNetX namespace

Reaction: PMF (MNXM01) [side 1] + 3-Hydroxymorphinan O-Glucuronide (MNXM1560278) [side 1] = PMF (MNXM01) [side 2] + 3-Hydroxymorphinan O-Glucuronide (MNXM1560278) [side 2]
Mass and charge balanced. Transport between compartments.

The same reaction in each source database:
- VMH 3OH_MXN_GLCt2: h [extracellular] + 3-Hydroxymorphinan O-Glucuronide [extracellular] => h [cytosol] + 3-Hydroxymorphinan O-Glucuronide [cytosol]
- VMH 3OH_MXN_GLCt2pp: h [periplasm] + 3-Hydroxymorphinan O-Glucuronide [periplasm] => h [cytosol] + 3-Hydroxymorphinan O-Glucuronide [cytosol]
